Operon: ywbI to thiE operon
Species: Bacillus subtilis 168
Database: SubtiWiki

Genes in order:
1. ywbI (BSU_38310): transcriptional regulator (LysR family)
2. thiM (BSU_38300): hydroxyethylthiazole kinase
3. thiE (BSU_38290): thiamine-phosphate pyrophosphorylase

Sigma factor: sigA
